MNXR164207: reaction in the MetaNetX namespace

Reaction: 4 a reduced ferredoxin [iron-sulfur] cluster (MNXM169) + 3 H(+) (MNXM1) + 2 2,4,6-tribromophenol (MNXM34484) + O2 (MNXM735438) = 4 an oxidized ferredoxin [iron-sulfur] cluster (MNXM178) + bromide (MNXM740736) + 2,6-dibromo-4-(2,4,6-tribromophenoxy)phenol (MNXM818698) + 2 H2O (WATER)
Mass and charge balanced.
EC numbers: 1.14.19.M18

The same reaction in each source database:
- MetaCyc RXN-19103: 2 2,4,6-tribromophenol + dioxygen + 4 a reduced ferredoxin [iron-sulfur] cluster + 5 H+ => 2,6-dibromo-4-(2,4,6-tribromophenoxy)phenol + 2 H2O + 4 an oxidized ferredoxin [iron-sulfur] cluster + bromide
